An enzyme

## Reaction
- N-succinyl-LL-2,6-diaminoheptanedioate + H2O = succinate + LL-2,6-diaminoheptanedioate

## Reactions in KEGG
- N-Succinyl-LL-2,6-diaminoheptanedioate + H2O <=> Succinate + LL-2,6-Diaminoheptanedioate (R02734)

## Substrates
- N-succinyl-LL-2,6-diaminoheptanedioate; H2O

## Products
- succinate; LL-2,6-diaminoheptanedioate

## Pathways
- Lysine biosynthesis (map00300)
- Metabolic pathways (map01100)
- Microbial metabolism in diverse environments (map01120)

The enzyme described above: succinyl-diaminopimelate desuccinylase
EC 3.5.1.18
Class: Hydrolases > Acting on carbon-nitrogen bonds, other than peptide bonds > In linear amides
Systematic name: N-succinyl-LL-2,6-diaminoheptanedioate amidohydrolase
Also called: N-succinyl-L-alpha,epsilon-diaminopimelic acid deacylase

## Orthologs
- succinyl-diaminopimelate desuccinylase (dapE, K01439): E. coli dapE

## History
- EC 3.5.1.18 created 1965

## References
- KINDLER SH and GILVARG C. N-Succinyl-L-2,6-diaminopimelic acid deacylase. J Biol Chem 235:3532-5 (1960) PMID:13756049
